EC 2.7.1.199: protein-N(pi)-phosphohistidine--D-glucose phosphotransferase

Reaction catalysed:
- N(pros)-phospho-L-histidyl-[protein] + D-glucose(out) = D-glucose 6-phosphate(in) + L-histidyl-[protein]
Other names: D-glucose PTS permease
Comments:
- This enzyme is a component (known as enzyme II) of a phosphoenolpyruvate (PEP)-dependent, sugar transporting phosphotransferase system (PTS).
- The system, which is found only in prokaryotes, simultaneously transports its substrate from the periplasm or extracellular space into the cytoplasm and phosphorylates it.
- The phosphate donor, which is shared among the different systems, is a phospho-carrier protein of low molecular mass that has been phosphorylated by EC 2.7.3.9.
- Enzyme II, on the other hand, is specific for a particular substrate, although in some cases alternative substrates can be transported with lower efficiency.
- The reaction involves a successive transfer of the phosphate group to several amino acids within the enzyme before the final transfer to the substrate.
- Formerly EC 2.7.1.69.
Class: Transferases (EC 2.-.-.-) > Transferring phosphorus-containing groups (EC 2.7.-.-) > Phosphotransferases with an alcohol group as acceptor (EC 2.7.1.-)
Rhea reactions: N(pros)-phospho-L-histidyl-[protein] + D-glucose(out) = D-glucose 6-phosphate(in) + L-histidyl-[protein] (RHEA:33367)

Swiss-Prot proteins (33 in 33 organisms):
- Bacillus subtilis (strain 168): ptsG (P20166)
- Buchnera aphidicola subsp. Acyrthosiphon pisum (strain APS) (Acyrthosiphon pisum symbiotic bacterium): ptsG (P57437)
- Buchnera aphidicola subsp. Baizongia pistaciae (strain Bp): ptsG (Q89AG6)
- Buchnera aphidicola subsp. Schizaphis graminum (strain Sg): ptsG (Q8K9J0)
- Corynebacterium glutamicum (Brevibacterium saccharolyticum): ptsG (Q45298)
- Escherichia coli (strain K12): ptsG (P69786)
- Escherichia coli O157:H7: ptsG (P69788)
- Escherichia coli O6:H1 (strain CFT073 / ATCC 700928 / UPEC): ptsG (P69787)
- Geobacillus stearothermophilus (Bacillus stearothermophilus): ptsG (P42015)
- Mycoplasmoides genitalium (strain ATCC 33530 / DSM 19775 / NCTC 10195 / G37) (Mycoplasma genitalium): ptsG (P47315)
- Mycoplasmoides pneumoniae (strain ATCC 29342 / M129 / Subtype 1) (Mycoplasma pneumoniae): ptsG (P75569)
- Salmonella typhimurium (strain LT2 / SGSC1412 / ATCC 700720): ptsG (P37439)
- Staphylococcus aureus (strain COL): ptsG (Q5HJI3)
- Staphylococcus aureus (strain JH1): ptsG (A6TXX3)
- Staphylococcus aureus (strain JH9): ptsG (A5IP58)
- Staphylococcus aureus (strain MRSA252): ptsG (Q6GKB7)
- Staphylococcus aureus (strain MSSA476): ptsG (Q6GCT7)
- Staphylococcus aureus (strain MW2): ptsG (Q8NYM1)
- Staphylococcus aureus (strain Mu3 / ATCC 700698): ptsG (A7WXI2)
- Staphylococcus aureus (strain Mu50 / ATCC 700699): ptsG (Q99X32)
- Staphylococcus aureus (strain N315): ptsG (Q7A807)
- Staphylococcus aureus (strain NCTC 8325 / PS 47): ptsG (Q2G1G8)
- Staphylococcus aureus (strain Newman): ptsG (A6QDH3)
- Staphylococcus aureus (strain USA300 / TCH1516): ptsG (A8Z0F5)
- Staphylococcus aureus (strain USA300): ptsG (Q2FK73)
- Staphylococcus aureus (strain bovine RF122 / ET3-1): ptsG (Q2YUZ1)
- Staphylococcus carnosus (strain TM300): ptsG (Q57071)
- Staphylococcus epidermidis: ptsG (Q8VRH0)
- Staphylococcus epidermidis (strain ATCC 12228 / FDA PCI 1200): ptsG (Q7CCJ4)
- Staphylococcus epidermidis (strain ATCC 35984 / DSM 28319 / BCRC 17069 / CCUG 31568 / BM 3577 / RP62A): ptsG (Q5HL73)
- Staphylococcus haemolyticus (strain JCSC1435): ptsG (Q4L945)
- Staphylococcus saprophyticus subsp. saprophyticus (strain ATCC 15305 / DSM 20229 / NCIMB 8711 / NCTC 7292 / S-41): ptsG (Q4A0C4)
- Streptococcus pneumoniae serotype 4 (strain ATCC BAA-334 / TIGR4): exp5 (P35595)
